MNXR132322: exo-alpha-sialidase

Reaction: N-glycoloylneuraminate (MNXM1106131) + beta-D-Galactosyl-1,4-N-acetyl-beta-D-glucosaminyl-1,3-beta-D- galactosyl-1,4-beta-D-glucosylceramide (MNXM729631) = Neu5Gc-alpha2->3Gal-beta1->4GlcNAc-beta1->3Gal-beta1->4Glc-beta1->1'Cer (MNXM168684) + H2O (WATER)
Not balanced or not checked.
Compounds:
- N-glycoloylneuraminate (MNXM1106131; chebi:29025), C11H18NO10, charge -1, SMILES O=C(CO)N[C@H]1[C@H]([C@H](O)[C@H](O)CO)OC(O)(C(=O)[O-])C[C@@H]1O
- beta-D-Galactosyl-1,4-N-acetyl-beta-D-glucosaminyl-1,3-beta-D- galactosyl-1,4-beta-D-glucosylceramide (MNXM729631; sabiorkM:7679), C45H79N2O23*, charge 0, SMILES [*]C(=O)NC(COC1OC(CO)C(OC2OC(CO)C(O)C(OC3OC(CO)C(OC4OC(CO)C(O)C(O)C4O)C(O)C3NC(C)=O)C2O)C(O)C1O)C(O)C=CCCCCCCCCCCCCC
- Neu5Gc-alpha2->3Gal-beta1->4GlcNAc-beta1->3Gal-beta1->4Glc-beta1->1'Cer (MNXM168684; sabiorkM:29387)
- H2O (WATER; mnx:WATER), H2O, charge 0, SMILES [H]O[H]
EC numbers: 3.2.1.18 (exo-alpha-sialidase)

The same reaction in each source database:
- SABIO-RK 13774: H2O + Neu5Gc-alpha2->3Gal-beta1->4GlcNAc-beta1->3Gal-beta1->4Glc-beta1->1'Cer = N-Glycoloyl-neuraminate + Gal-beta1->4GlcNAc-beta1->3Gal-beta1->4Glc-beta1->1'Cer
